MNXR164895: phospholipase A2

Reaction: a fatty acid + an N-arachidonoyl-2-lysophosphatidylethanolamine = an N-arachidonoyl-phosphatidylethanolamine + H2O
Not balanced or not checked.
Compounds:
- a fatty acid (MNXM739618; metacycM:Fatty-Acids), CO2*, charge -1, SMILES [*]C(=O)[O-]
- an N-arachidonoyl-2-lysophosphatidylethanolamine (MNXM743955; metacycM:N-arachidonoyl-2-lyso-PE), C26H42NO8P*, charge -1, SMILES [*]C(=O)OC[C@@H](O)COP(=O)([O-])OCCNC(=O)CCC/C=C\C/C=C\C/C=C\C/C=C\CCCCC
- an N-arachidonoyl-phosphatidylethanolamine (MNXM743956; metacycM:N-arachidonoyl-PE), C27H41NO9P*2, charge -1, SMILES [*]C(=O)OC[C@H](COP(=O)([O-])OCCNC(=O)CCC/C=C\C/C=C\C/C=C\C/C=C\CCCCC)OC([*])=O
- H2O (WATER; mnx:WATER), H2O, charge 0, SMILES [H]O[H]
EC numbers: 3.1.1.4 (phospholipase A2)

The same reaction in each source database:
- MetaCyc RXN-20546: an N-arachidonoyl-phosphatidylethanolamine + H2O => an N-arachidonoyl-2-lysophosphatidylethanolamine + a fatty acid + H+
